Ortholog: cortactin
KEGG ortholog K06106
Symbol: CTTN, EMS1

## Pathways
Tight junction (map04530)
Bacterial invasion of epithelial cells (map05100)
Pathogenic Escherichia coli infection (map05130)
Shigellosis (map05131)
Proteoglycans in cancer (map05205)

## Functional classification
KEGG Orthology (KO) > Brite Hierarchies > Protein families: genetic information processing > Membrane trafficking
KEGG Orthology (KO) > Brite Hierarchies > Protein families: signaling and cellular processes > Cytoskeleton proteins
Membrane trafficking > Endocytosis > Clathrin-mediated endocytosis > Others
Membrane trafficking > Others > Actin-binding proteins > Nucleation-promoting factors (NPFs)
Cytoskeleton proteins > Eukaryotic cytoskeleton proteins > Actin filaments / Microfilaments > Actin-binding proteins > Others

## Genes in model organisms
Homo sapiens (human): CTTN, HCLS1
Mus musculus (house mouse): Cttn, Hcls1
Drosophila melanogaster (fruit fly): Cortactin
Rattus norvegicus (rat): Hcls1, Cttn
Danio rerio (zebrafish): cttn, hcls1

## References
von Holleben M et al. Immunoinhibitory adapter protein Src homology domain 3 lymphocyte protein 2 (SLy2) regulates actin dynamics and B cell spreading. J Biol Chem 286:13489-501 (2011) doi:10.1074/jbc.M110.155184
Schuuring E et al. The product of the EMS1 gene, amplified and overexpressed in human carcinomas, is homologous to a v-src substrate and is located in cell-substratum contact sites. Mol Cell Biol 13:2891-98 (1993) PMID:8474448
